# The YjgJ or DUF898 (DUF898) Family (TC 9.B.318)

Transporter Classification Database family. Class 9: Incompletely Characterized Transport Systems; subclass 9.B: Putative transport proteins.

The YjgJ or DUF898 (DUF898) Family

The DUF898 Family consists largely of integral inner menbrane proteins that have about 400 aas and 8 TMSs but can be either smaller or larger (range about 300 to >500 aas). Their functions are not known.